Ortholog: kinesin family member 3A
KEGG ortholog K10394
Symbol: KIF3A

[Pathways]
Hedgehog signaling pathway (map04340)
Motor proteins (map04814)

[Functional classification]
KEGG Orthology (KO) > Brite Hierarchies > Protein families: signaling and cellular processes > Cilium and associated proteins
KEGG Orthology (KO) > Brite Hierarchies > Protein families: signaling and cellular processes > Cytoskeleton proteins
Cilium and associated proteins > Primary cilia and associated proteins > Kinesin-2 and associated proteins
Cytoskeleton proteins > Eukaryotic cytoskeleton proteins > Microtubules > Tubulin-binding proteins > Kinesins

[Genes in model organisms]
Homo sapiens (human): KIF3A
Mus musculus (house mouse): Kif3a
Drosophila melanogaster (fruit fly): Klp64D
Caenorhabditis elegans (nematode): klp-20
Rattus norvegicus (rat): Kif3a
Danio rerio (zebrafish): kif3a

[Cross-references]
GO: 0003777 0120170

[References]
Chi L et al. Kif3a controls murine nephron number via GLI3 repressor, cell survival, and gene expression in a lineage-specific manner. PLoS One 8:e65448 (2013) doi:10.1371/journal.pone.0065448
